Organisms with evidence: Arabidopsis thaliana, Homo sapiens, Saccharomyces cerevisiae
Source: PlantCyc 17.0

Steps:
1. an [E1 NEDD8-activating enzyme]-L-cysteine + a [NEDD8] C-terminal glycine + ATP => an [E1 NEDD8-activating enzyme]-S-[NEDD8 protein]-yl-L-cysteine + AMP + pyrophosphate (EC 6.2.1.64)
   no enzyme is linked to this step in the database
2. an [E1 NEDD8-activating enzyme]-S-[NEDD8 protein]-yl-L-cysteine + an [E2 NEDD8-conjugating enzyme]-L-cysteine => an [E1 NEDD8-activating enzyme]-L-cysteine + an [E2 NEDD8-conjugating enzyme]-S-[NEDD8-protein]-yl-L-cysteine (EC 2.3.2.34)
   no enzyme is linked to this step in the database
3. an [E2 NEDD8-conjugating enzyme]-S-[NEDD8-protein]-yl-L-cysteine + a [cullin]-L-lysine => an [E2 NEDD8-conjugating enzyme]-L-cysteine + a [cullin]-N6-[NEDD8-protein]-yl-L-lysine + H+ (EC 2.3.2.32)
   no enzyme is linked to this step in the database

Pathway name: protein NEDDylation

Identifier: PWY-7899
Pathway class: Protein Modification
Expected taxonomic range: Eukaryota
References: PMID 9694792, 14690597, 19250909, 15688063, 18282298, 12504025

Summary:
NEDD8 proteins (neural-precursor-cell expressed developmentally down-regulated protein 8) are small ubiquitin-like proteins that are covalently conjugated to a limited number of cellular proteins in a manner analogous to ubiquitination. The attachment of NEDD8 to proteins is known as neddylation. Like ubiquitin, the NEDD8 proteins end with two glycine residues. An [E1 NEDD8-activating enzyme], which is a heterodimer composed of NAE1 and UBA3 subunits, activates NEDD8 in an ATP-dependent reaction by forming a high-energy thioester intermediate between NEDD8 and one of its cysteine residues [PMID 14690597]. The activated NEDD8 is subsequently transferred to a cysteine residue of an [E2 NEDD8-conjugating enzyme] (such as the human UBE2M and UBE2F [PMID 19250909]), and is eventually conjugated to a lysine residue of specific substrates in the presence of the appropriate E3 transferase [PMID 9694792, 10207026]. The primary known substrates of NEDD8 modification are the cullin subunits of some forms of EC 2.3.2.27, RING-type E3 ubiquitin transferase that are not able to bind a protein substrate directly. These E3 proteins form a complex with a cullin protein and a substrate recognition subunit (SRS), and often include an adaptor that links the SRS to the complex. The complexes are known as CRLs for Cullin-RING ubiquitin Ligases (although technically they are not ligases). Within the CRL complexes, the cullin protein serves as a scaffold that connects the E3 trransferase and the adapter/substrate-binding protein sub-complex [PMID 15688063]. However, the complex is not active until a conserved lysine residue of the cullin protein is neddylated [PMID 10781063, 10713156, 15021886]. CRLs comprise the largest known category of ubiquitin ligases, and regulate an extensive number of dynamic cellular processes, including multiple aspects of the cell cycle, transcription, signal transduction, and development [PMID 18282298]. By controling the activity of the CRLs, neddylation helps regulate these processes. In the absence of NEDD8, the cullin protein binds the CAND1 protein, which prevents the cullin from binding the SKP1 adapter protein and form a functional complex [PMID 12504026, 15537541]. The binding of NEDD8 to a C-terminal lysine residue results in a conformation change, dissociating CAND1 and enabling the formation of an active complex [PMID 12504025]. Several proteases, including the human UCHL1, UCHL3, USP21, COP9, and NEDP1 proteins, can remove NEDD8 from its protein conjugates.
